MNXR114654: cholest-4-en-3-one,[reduced ferredoxin]:oxygen oxidoreductase [(25S)-3-oxocholest-4-en-26-oate forming]

Reaction: 6 a reduced ferredoxin [iron-sulfur] cluster (MNXM169) + 5 H(+) (MNXM1) + 3 O2 (MNXM735438) + cholest-4-en-3-one (MNXM973) = 6 an oxidized ferredoxin [iron-sulfur] cluster (MNXM178) + (25S)-3-oxocholest-4-en-26-oate (MNXM725965) + 4 H2O (WATER)
Mass and charge balanced.
Compounds:
- a reduced ferredoxin [iron-sulfur] cluster (MNXM169; metacycM:Reduced-ferredoxins), Fe2S2*8, charge 1, SMILES [*][*][Fe+2]1([*][*])[S-2][Fe+3]([*][*])([*][*])[S-2]1
- H(+) (MNXM1; mnx:PROTON), H, charge 1, SMILES [H+]
- O2 (MNXM735438; chebi:15379), O2, charge 0, SMILES O=O
- cholest-4-en-3-one (MNXM973; chebi:16175), C27H44O, charge 0, SMILES CC(C)CCC[C@@H](C)[C@H]1CC[C@H]2[C@@H]3CCC4=CC(=O)CC[C@]4(C)[C@H]3CC[C@]12C
- an oxidized ferredoxin [iron-sulfur] cluster (MNXM178; metacycM:Oxidized-ferredoxins), Fe2S2*8, charge 2, SMILES [*][*][Fe+3]1([*][*])[S-2][Fe+3]([*][*])([*][*])[S-2]1
- (25S)-3-oxocholest-4-en-26-oate (MNXM725965; chebi:71541), C27H41O3, charge -1, SMILES C[C@H](CCC[C@H](C)C(=O)[O-])[C@H]1CC[C@H]2[C@@H]3CCC4=CC(=O)CC[C@]4(C)[C@H]3CC[C@]12C
- H2O (WATER; mnx:WATER), H2O, charge 0, SMILES [H]O[H]
EC numbers: 1.14.15.29 (cholest-4-en-3-one 26-monooxygenase [(25S)-3-oxocholest-4-en-26-oate forming])

The same reaction in each source database:
- KEGG R11357 (cholest-4-en-3-one,[reduced ferredoxin]:oxygen oxidoreductase [(25S)-3-oxocholest-4-en-26-oate forming]): Cholest-4-en-3-one + 6 Reduced ferredoxin + 6 H+ + 3 Oxygen <=> Delta4-Dafachronic acid + 6 Oxidized ferredoxin + 4 H2O
- MetaCyc RXN-17644: cholest-4-en-3-one + 6 a reduced ferredoxin [iron-sulfur] cluster + 5 H+ + 3 dioxygen => (25S)-3-oxocholest-4-en-26-oate + 6 an oxidized ferredoxin [iron-sulfur] cluster + 4 H2O
